Organism: Arabidopsis thaliana
Source: AGRIS AtRegNet

Repressed targets (3):
- FT (AT1G65480), PEBP (phosphatidylethanolamine-binding protein) family protein: direct, Searle et al. 2006, PMID 16600915
- AGL20 (AT2G45660), AGAMOUS-like 20: direct, Hepworth et al. 2002, PMID 12169635
- FD (AT4G35900), Basic-leucine zipper (bZIP) transcription factor family protein: direct, Searle et al. 2006, PMID 16600915

Regulon: FLC regulon
Regulator gene: AT5G10140, K-box region and MADS-box transcription factor family protein
